castasterone-23-O-glucoside (cpd26658) in ModelSEED biochemistry

formula C34H58O10, charge 0, mass 626.0; SMILES CC(C)[C@H](C)[C@@H](O[C@H]1O[C@H](CO)[C@@H](O)[C@H](O)[C@H]1O)[C@H](O)[C@@H](C)[C@H]1CC[C@H]2[C@@H]3CC(=O)[C@H]4C[C@H](O)[C@H](O)C[C@]4(C)[C@H]3CC[C@]12C; InChIKey OZXMTRULWNHBRI-JGRCFTTDSA-N

MetaCyc CPDQT-522

Formed in:
- Castasterone + UDP-GLUCOSE <=> UDP + H+ + castasterone-23-O-glucoside (rxn27092, EC 2.4.1.-)
- UDP-glucose + Castasterone <=> UDP + H+ + castasterone-23-O-glucoside (rxn37545, EC 2.4.1.-)